6-hydroxymethyl-dihydropterin diphosphate biosynthesis IV (Plasmodium) (MetaCyc pathway)

3 reactions in ModelSEED biochemistry, ordered through shared intermediates.

1. H2O + GTP => Formate + H+ + 7,8-Dihydroneopterin 3'-triphosphate
  GTP 7,8-8,9-dihydrolase, rxn00299; EC 3.5.4.16
2. 7,8-Dihydroneopterin 3'-triphosphate <=> 6-hydroxymethyl dihydropterin + glycolaldehyde triphosphate
  unnamed reaction, rxn48219; EC 4.1.2.60
3. ATP + 6-hydroxymethyl dihydropterin <=> AMP + H+ + 2-Amino-4-hydroxy-6-hydroxymethyl-7-8-dihydropteridinediphosphate
  ATP:2-amino-4-hydroxy-6-hydroxymethyl-7,8-dihydropteridine 6'-pyrophosphotransferase, rxn02503; EC 2.7.6.3

Classes: 6-Hydroxymethyl-Dihydropterin Diphosphate Biosynthesis; Folate Biosynthesis; Vitamin Biosynthesis; Cofactor, Prosthetic Group, Electron Carrier, and Vitamin Biosynthesis